Organism: Homo sapiens
Source: CollecTRI2
Regulator class: other regulator or complex
Content: signed links from curated resources and from text mining of abstracts (ExTRI2); counts in brackets are statements of an increase or a decrease

Repressed targets (1):
- BACE1 (beta-secretase 1): GOA

Regulator: FLOT2 (flotillin 2)
